PDCD6IP: pathway-derived functional interactions
Reactome functional interaction network. Organism: Homo sapiens.

PDCD6IP acts on [activation] ANTXR1, ANTXR2, PPIA, RPS27A, UBA52, UBB, UBC.
PDCD6IP is functionally linked, without direction, to [same complex, shared input] CHMP2A, CHMP2B, CHMP3, CHMP4A, CHMP4B, CHMP4C, CHMP5, CHMP6, CHMP7, MVB12A, MVB12B, NEDD4L, SDCBP, TSG101, UBAP1, VPS28, VPS37A, VPS37B, VPS37C, VPS37D, VPS4A, VPS4B, VTA1.
PDCD6IP is functionally linked, without direction, to [same reaction] FLOT1, FLOT2.